Relations of Homo sapiens PSEN2 in PhosphoSitePlus, through Pathway Commons

PSEN2 has its phosphorylation controlled by AURKA [PMID 8972483, 27293189]; CSNK1D [PMID 9558331, 9990034]; CSNK2A1 [PMID 8972483, 9558331, 9990034, 27293189].